Inflammation in neurodegeneration: novel insights into the role of the immune system in C9orf72 HRE-mediated ALS/FTD
The role of inflammation in neurodegeneration: novel insights into the role of the immune system in C9orf72 HRE-mediated ALS/FTD. Pegah Masrori, et al. Mol Neurodegener. 2022;17:22. PMC8932121, F2

Major inflammatory pathways. A The JAK-STAT pathway regulates the cellular response to cytokines and growth factors and signals through dimerization of receptors upon binding of these molecules. Upon dimerization, a series of autophosphorylation and transphosphorylation events of the receptors and their associated JAK proteins results in an active STAT dimer that functions as transcription activator. B The MAPK and NF-κB pathway is characterized by a multi-step signaling cascade upon receptor activation eventually resulting in MAPK activation. In this cascade, generally a MAPK kinase kinase (MAP3K) phosphorylates and activates a MAPK kinase (MAP2K) which in turn activates the MAPK. Meanwhile, the MAP3K can also induce NF-κB signaling. Together with the transcription factor activator protein 1 (AP-1) activated by phosphorylation of the MAPK, NF-κB translocates to the nucleus and functions as a transcription factor. C The NLRP3 inflammasome pathway can be initiated by a plethora of different mechanisms that result in activation of the NF-κB pathway. The presence of additional cellular insults will result in the formation of the NLRP3 inflammasome which is able to activate caspase 1. The activated caspase 1 dimer is subsequently able to process gasdermin D, pro-IL-1β and pro-IL-18 into their mature forms causing the formation of a gasdermin D pore resulting in pyroptosis and the release of inflammatory cytokines. AP-1: activator protein 1; ATP: adenosine triphosphate; ASC: apoptosis associated speck-like protein containing a CARD; DAMP: damage-associated molecular pattern; IκBα: nuclear factor of kappa light polypeptide gene enhancer in B-cells inhibitor α; IKKα/β: Inhibitor of nuclear factor kappa-B kinase subunit alpha α/β; IL: interleukin; IL1-R: interleukin-1 receptor; IRAK1/4: interleukin-1 receptor-associated kinase 1/4; JAK: janus kinase; JNK: c-Jun N-terminal kinase; MAP2Ks: mitogen-activated protein kinase kinases; mtDNA: mitochondrial DNA; mtROS: mitochondrial reactive oxygen species; MyD88: myeloid differentiation primary response 88; NEK7: NIMA-related kinase 7; NEMO: NF-κB essential modulator; NF-κB: nuclear factor kappa-light-chain-enhancer of activated B cells; NLRP3: NLR family pyrin domain containing 3; P2X4/7: ATP-gated P2X receptor cation channel 4/7; p38: p38 mitogen-activated protein kinase; PAMP: pathogen-associated molecular pattern; STAT: signal transducer and activator of transcription; TAB1,2,3: TGF-β activated kinase 1 binding protein 1, 2 or 3; TAK1: TGF-β activated kinase 1; TLR: toll-like receptor; TRAF6: TNF receptor associated factor 6

Automatic matches of the figure's words to Homo sapiens gene names (unchecked): TAB2, MYD88, TRAF6, IK, NEK7, NLRP3
Automatic matches of the figure's words to Mus musculus gene names (unchecked): ti, Tab2, Myd88, Traf6, ba, Ik, Nek7, Nlrp3
